References for The Urea-derivatized Phosphatidyl Choline Anion Carrier (UPC-AC) Family (TC 2.B.66)
============================================================

McNally, B.A., E.J. O''Neil, A. Nguyen, and B.D. Smith. (2008). Membrane transporters for anions that use a relay mechanism. J. Am. Chem. Soc. 130: 17274-17275.
Shen, J., C. Ren, and H. Zeng. (2022). Membrane-Active Molecular Machines. Acc Chem Res 55: 1148-1159.